L-proline biosynthesis in Mycolicibacterium paratuberculosis (strain ATCC BAA-968 / K-10) (Mycobacterium paratuberculosis)

Class: Amino-acid biosynthesis

Sub-pathway: L-glutamate 5-semialdehyde from L-glutamate
Step 1 of 2: Glutamate 5-kinase, gene proB (MAP_2263c), UniProt Q73XP6, EC 2.7.2.11
  L-glutamate + ATP = L-glutamyl 5-phosphate + ADP [RHEA:14877]
  Location: Cytoplasm
  Function: Catalyzes the transfer of a phosphate group to glutamate to form L-glutamate 5-phosphate.
  Evidence for the pathway: by sequence model
Step 2 of 2: Gamma-glutamyl phosphate reductase, gene proA (MAP_2247c), UniProt Q73XR2, EC 1.2.1.41
  L-glutamate 5-semialdehyde + phosphate + NADP(+) = L-glutamyl 5-phosphate + NADPH + H(+) [RHEA:19541]
  Location: Cytoplasm
  Evidence for the pathway: by sequence model
